EC 4.2.3.85: alpha-eudesmol synthase (BRENDA)
Reaction: (2E,6E)-farnesyl diphosphate + H2O = alpha-eudesmol + diphosphate
Class: Lyases > Carbon-oxygen lyases > Acting on phosphates
Synonyms: ZSS2
MetaCyc pathways: eudesmol biosynthesis

Yu, F.; Harada, H.; Yamasaki, K.; Okamoto, S.; Hirase, S.; Tanaka, Y.; Misawa, N.; Utsumi, R. Isolation and functional characterization of a beta-eudesmol synthase, a new sesquiterpene synthase from Zingiber zerumbet Smith (2008), FEBS Lett., 582, 565-572.
Organisms: Zingiber zerumbet, Zingiber zerumbet Smith
Protein: ZSS2 (B1B1U4) (var. Smith) [Zingiber zerumbet]
Substrates and products: (2E,6E)-farnesyl diphosphate + H2O -> alpha-eudesmol + diphosphate (product: products are 62.6% beta-eudesmol, 16.8% 10-epi-gamma-eudesmol, 10% alpha-eudesmol, and 5.6% aristolene) [Zingiber zerumbet, Zingiber zerumbet Smith]
Source tissue: no expression in leaf [Zingiber zerumbet]; rhizome (strong expression, transcript levels increase rapidly in summer, peak in early August and decline significantly in fall and winter) [Zingiber zerumbet]; stem (poor expression) [Zingiber zerumbet]
Variants: introduction of a gene cluster encoding six enzymes of the mevalonate pathway into Escherichia coli and coexpression with ZSS2. When supplemented with mevalonate, the engineered Escherichia coli produces a similar sesquiterpene profile to that produced in the in vitro enzyme assay, and the yield of beta-eudesmol reaches 100 mg/l [Zingiber zerumbet]
Cloning: expression in Escherichia coli [Zingiber zerumbet]
Application: synthesis (introduction of a gene cluster encoding six enzymes of the mevalonate pathway into Escherichia coli and coexpression with ZSS2. When supplemented with mevalonate, the engineered Escherichia coli produces a similar sesquiterpene profile to that produced in the in vitro enzyme assay, and the yield of beta-eudesmol reaches 100 mg/l) [Zingiber zerumbet]
Names used: ZSS2 [Zingiber zerumbet]